Organism: Homo sapiens

Regulation collected from pathway and interaction resources:
- ARAF (Serine/threonine-protein kinase A-Raf) acts on [this gene product] [HINT, HPRD, Lit-BM-17, PhosphoPoint, SPIKE; PMID 11952167, 12620389, 14684750, 21988832, 16189514]
- UBE3A (Ubiquitin-protein ligase E3A) inhibits [this gene product] [HINT, Lit-BM-17, SIGNOR; PMID 17131388, 21988832]
- SRC (Proto-oncogene tyrosine-protein kinase Src) inhibits [this gene product] [PhosphoSite, SIGNOR, iPTMnet; PMID 22238675]
- Signalling regulators without a cited paper, each activates [this gene product]: APC, CCNT1, CCNT2, CDK9, CTDP1, IFNA1, IL4, NR3C2 [Wang]
- Signalling regulators without a cited paper, each inhibits [this gene product]: IL10 [Wang]
- TBX21 (T-box transcription factor TBX21) induces transcription of [this gene product] [TRRUST, DoRothEA confidence D; PMID 21930963]
- hsa-miR-1-3p targets the mRNA of [this gene product] [miRecords; PMID 15685193]
- Phosphorylation at Tyr6 by SRC [PhosphoSite]
- Phosphorylation at Tyr14 by SRC [SIGNOR; PMID 22238675]
- Binding partners, no direction known: AAMP [HPRD, SPIKE; PMID 16169070]; ARPC4 [HPRD, SPIKE; PMID 16169070]; DNAJA1 [HPRD, SPIKE; PMID 16169070]; EPRS1 [HPRD, SPIKE; PMID 16169070]; FRMD5 [HPRD, SPIKE; PMID 16169070]; GSTM4 [HPRD, SPIKE; PMID 16169070]; HDAC11 [HPRD, SPIKE; PMID 16169070]; MTA1 [HPRD, SPIKE; PMID 16169070]; NELFA [HINT, HPRD, IntAct, Wang; PMID 12612062, 27282391, 30135580, 33961781, 34762484, 36869814, 38401543, 20211142, 25416956, 32296183]; NELFB [HINT, SPIKE, Wang; PMID 12612062, 30135580, 33961781, 34762484, 36869814, 38401543, 17353931]; NELFE [HINT, SPIKE, Wang; PMID 12612062, 33961781, 17353931]; POLR2A [HINT, Wang; PMID 36869814]; SERF2 [HPRD, SPIKE; PMID 16169070, 16713569]; SMAD4 [HPRD, SPIKE; PMID 15231748, 16189514]

Intercellular roles and location: intracellular
NetPath pathways: Androgen receptor (AR)

Target: NELFCD
Identifier: Q8IXH7
Protein name: Negative elongation factor C/D